MNXR200143: tetraether lipid synthase

Reaction: 2 5'-deoxyadenosine + a macrocyclic archaeol phospholipid + 2 L-methionine + Acceptor = 2 S-adenosyl-L-methionine + a 2,3-bis-O-phytanyl-sn-glycerol 1-phospholipid + a reduced two electron carrier
Not balanced or not checked.
EC numbers: 1.21.98.5 (tetraether lipid synthase)

The same reaction in each source database:
- MetaCyc RXN-23585: a C20,20 archaeol phospholipid + 2 S-adenosyl-L-methionine + a reduced two electron carrier => a macrocyclic archaeol phospholipid + 2 L-methionine + 2 5'-deoxyadenosine + 2 H+ + an oxidized electron carrier
